Reaction: ATP + Coenzyme A + Octanoate <-> Diphosphate + AMP + Octanoyl-CoA (SABIO-RK)

Escherichia coli: long-chain-fatty-acid---CoA ligase (EC 6.2.1.3), fadD (P69451). Source: Isolation and characterization of the multiple charge isoforms of acyl-CoA synthetase from Escherichia coli (PMID 3907712).
  - ATP + Coenzyme A + Octanoate => Diphosphate + Octanoyl-CoA + AMP; rate law Michaelis-Menten; pH 7.5, 37 °C; concentration(Coenzyme A) 0.0005 M, Km(Octanoate) 7.2e-07 ± 3.1e-07 M, concentration(ATP) 0.0025 M
  - ATP + Coenzyme A + Octanoate => AMP + Diphosphate + Octanoyl-CoA; rate law Michaelis-Menten; pH 7.5, 37 °C; concentration(Coenzyme A) 0.0005 M, Km(Octanoate) 1.25e-05 ± 6.3e-06 M, concentration(ATP) 0.0025 M
  - Coenzyme A + Octanoate + ATP => Octanoyl-CoA + AMP + Diphosphate; rate law Michaelis-Menten; pH 7.5, 37 °C; concentration(Coenzyme A) 0.0005 M, concentration(ATP) 0.0025 M, Km(Octanoate) 5.9e-06 ± 3.1e-06 M
Methanothermobacter thermautotrophicus: acetate---CoA ligase (EC 6.2.1.1). Source: Characterization of the Acyl Substrate Binding Pocket of Acetyl-CoA Synthetase (PMID 16981708).
  - ATP + Octanoate + Coenzyme A => Diphosphate + Octanoyl-CoA + AMP
  values for mutant Trp416Gly, pH 7.5, 65.0 °C: Km(Octanoate) 0.0181 M, kcat(Octanoate) 3.3 s^-1, kcat/Km(Octanoate) 180 M^-1 s^-1